A human signalling or metabolic network element (an asterisk marks a variant)

## Definition
EGFR* -> GRB2 -> SOS -> RAS -> RAF -> MEK -> ERK -> CCND1

## Steps
(1) EGFR* activates GRB2.
(2) GRB2 activates SOS (SOS1, SOS2).
(3) SOS activates RAS (HRAS, KRAS, NRAS).
(4) RAS activates RAF (ARAF, BRAF, RAF1).
(5) RAF activates MEK (MAP2K1, MAP2K2).
(6) MEK activates ERK (MAPK1, MAPK3).
(7) ERK activates CCND1.

## Variants
1956v5 (EGFR*)  EGFR mutation in glioblastoma

## Genes
EGFR; epidermal growth factor receptor (GeneID 1956)
GRB2; growth factor receptor bound protein 2 (GeneID 2885)
SOS1; SOS Ras/Rac guanine nucleotide exchange factor 1 (GeneID 6654)
SOS2; SOS Ras/Rho guanine nucleotide exchange factor 2 (GeneID 6655)
HRAS; HRas proto-oncogene, GTPase (GeneID 3265)
KRAS; KRAS proto-oncogene, GTPase (GeneID 3845)
NRAS; NRAS proto-oncogene, GTPase (GeneID 4893)
ARAF; A-Raf proto-oncogene, serine/threonine kinase (GeneID 369)
BRAF; B-Raf proto-oncogene, serine/threonine kinase (GeneID 673)
RAF1; Raf-1 proto-oncogene, serine/threonine kinase (GeneID 5894)
MAP2K1; mitogen-activated protein kinase kinase 1 (GeneID 5604)
MAP2K2; mitogen-activated protein kinase kinase 2 (GeneID 5605)
MAPK1; mitogen-activated protein kinase 1 (GeneID 5594)
MAPK3; mitogen-activated protein kinase 3 (GeneID 5595)
CCND1; cyclin D1 (GeneID 595)

This network is Mutation-activated EGFR to RAS-ERK signaling pathway.
KEGG network element N00513, Homo sapiens
Type: Variant

## Network maps
Glioma (nt06273)
ERK signaling (cancer) (nt06210)

## Pathways
Glioma (hsa05214)

## Diseases
Glioma (H00042)

## References
Xu H et al. Epidermal growth factor receptor in glioblastoma. Oncol Lett 14:512-516 (2017) doi:10.3892/ol.2017.6221
An Z et al. Epidermal growth factor receptor and EGFRvIII in glioblastoma: signaling pathways and targeted therapies. Oncogene 37:1561-1575 (2018) doi:10.1038/s41388-017-0045-7
